CRYAB (Homo sapiens): relations recorded in Comparative Toxicogenomics Database
This database curates links between chemicals and genes. Its gene-to-gene pairs are inferred by rule, often only because both genes are linked to the same chemical, so the cited papers may not show a direct effect.

CRYAB has its expression controlled by BMP4 [PMID 34480604]; BRCA1 [PMID 25522274]; EGF [PMID 34480604]; FGF1 [PMID 34480604]; FGF2 [PMID 34480604]; FGF9 [PMID 34480604]; HGF [PMID 34480604]; INHBA [PMID 34480604]; NOG [PMID 27188386]; NQO1 [PMID 21034357]; TGFB1 [PMID 20864298]; WNT3A [PMID 34480604].
CRYAB is affected by (-)-epigallocatechin 3-gallate [PMID 22079256]; 17beta-estradiol [PMID 17404688, 23373633]; 2,4-dibromophenyl 2,4,6-tribromophenyl ether [PMID 31675489]; 2,6-dichloroindophenol [PMID 21034357]; 3,3',5,5'-tetrabromobisphenol A [PMID 31675489]; 4,4'-sulfonyldiphenol [PMID 27685785, 30951980]; 4-hydroxyphenyl retinamide [PMID 16671099]; Arsenic Trioxide [PMID 25258189]; Aurin [PMID 25477506]; CHIR 99021 [PMID 34480604]; Copper [PMID 19747488, 20971185, 24690739, 30556269]; Dasatinib [PMID 20579391]; FR900359 [PMID 37730182]; L-ascorbic acid [PMID 34480604]; L-ascorbic acid 2-phosphate [PMID 34480604]; Rosiglitazone [PMID 19556978, 20847119]; Silver [PMID 26014281]; T-2 toxin [PMID 34581912]; XAV939 [PMID 34480604]; acrylamide [PMID 32763439]; aflatoxin B1 [PMID 14600272, 20106945, 23630614, 25378103, 27153756, 33354967]; all-trans-retinoic acid [PMID 16249480, 20117194, 23830798]; arotinoid acid [PMID 34480604]; azetidinecarboxylic acid [PMID 8113214]; benzo[a]pyrene [PMID 20106945, 23178640, 27901495, 32234424].
CRYAB is affected by beta-naphthoflavone [PMID 32858204]; bis(2-chloroethyl) sulfide [PMID 25102026]; bisphenol A [PMID 37567409]; bromoacetate [PMID 19753638]; cadmium atom [PMID 21120746, 31738976, 33559965]; calcitriol [PMID 21592394]; celastrol [PMID 25477506]; chloropicrin [PMID 26352163, 28476498]; cisplatin [PMID 21151649, 24280081, 27392435]; cocaine [PMID 15009677]; copper(II) chloride [PMID 17211630]; copper(II) oxide [PMID 22077320]; copper(II) sulfate [PMID 19549813]; cortisol [PMID 34480604]; crocidolite asbestos [PMID 25351596]; cyclosporin A [PMID 27989131]; cytarabine [PMID 21198554]; dexamethasone [PMID 19064852, 25047013]; dihydroxyacetone [PMID 32506039]; dimethylarsinous acid [PMID 20886546, 23876855]; disulfiram [PMID 24690739]; dorsomorphin [PMID 27188386]; doxorubicin [PMID 29385562, 29803840]; elesclomol [PMID 18723479]; entinostat [PMID 27188386].
CRYAB is affected by formaldehyde [PMID 20655997]; hydrogen peroxide [PMID 34581912]; iopamidol [PMID 29705293]; ivermectin [PMID 32959892]; lead(0) [PMID 28903495]; lipopolysaccharide [PMID 22777745]; methyl methanesulfonate [PMID 23649840]; methylarsonous acid [PMID 20886546, 23876855, 24625837, 25177542]; methylisothiazolinone [PMID 31629900]; methylmercury chloride [PMID 28001369]; paracetamol [PMID 21420995, 29067470]; pioglitazone [PMID 20847119]; potassium chromate [PMID 22079256]; progesterone [PMID 17404688]; silicon dioxide [PMID 22300531, 23806026, 25351596, 25895662]; sodium arsenite [PMID 8113214, 8591993, 22714537, 23876855]; sodium tungstate [PMID 26164860]; sulforaphane [PMID 31838189]; sulindac sulfide [PMID 16184548]; temozolomide [PMID 31758290]; tert-butyl hydroperoxide [PMID 15336504, 20847119]; testosterone [PMID 21592394]; tetrachloromethane [PMID 15728706, 16420518, 16815347, 18207697, 31150632]; thimerosal [PMID 16870260]; thiostrepton [PMID 22321511].
CRYAB is affected by triadimefon [PMID 26705709]; trichostatin A [PMID 26705709]; triclosan [PMID 30510588]; troglitazone [PMID 19631733, 20847119]; usnic acid [PMID 22777745]; valproic acid [PMID 26272509, 27188386]; zinc pyrithione [PMID 19809895]; zoledronic acid [PMID 24714768].